Measured equilibrium constants and enthalpies of enzyme-catalysed reactions
dimethylacetothetin(aq) + L-homocysteine(aq) = S-methylthioglycolate(aq) + L-methionine(aq)
  Durell J.; Sturtevant J.M.; Biochim. Biophys. Acta; 26 282 (1957). Method: calorimetry. Buffer: phosphate (0.034 mol dm-3).
  - ΔH -57.7 kJ/mol, T 298.15 K, pH 7.1
dimethylacetothetin(aq) + L-homocysteine(aq) = S-methylthioglycolate(aq) + L-methionine(aq)
  Durell J.; Rawitscher M.; Sturtevant J.M.; Biochim. Biophys. Acta; 56 552 (1962). Method: calorimetry. Buffer: phosphate.
  - ΔH -52.3 kJ/mol, T 298.15 K, pH 7.1
dimethylacetothetin(aq) + L-homocysteine(aq) = S-methylthioglycolate(aq) + L-methionine(aq)
  Mudd S.H.; Klee W.A.; Ross P.D.; Biochemistry; 5 1653 (1966). Method: calorimetry. Buffer: phosphate (0.034 mol dm-3).
  - ΔH -49.3 kJ/mol, T 297.15 K, pH 7.07
betaine(aq) + L-homocysteine(aq) = N,N-dimethylglycine(aq) + L-methionine(aq)
  Durell J.; Rawitscher M.; Sturtevant J.M.; Biochim. Biophys. Acta; 56 552 (1962). Method: calorimetry. Buffer: phosphate.
  - ΔH -36.8 kJ/mol, T 298.15 K, pH 7.1
S-methylmethionine(aq) + L-homocysteine(aq) = 2 L-methionine(aq)
  Durell J.; Rawitscher M.; Sturtevant J.M.; Biochim. Biophys. Acta; 56 552 (1962). Method: calorimetry. Buffer: phosphate.
  - ΔH -37.2 kJ/mol, T 298.15 K, pH 7.1
dimethylpropiothetin(aq) + L-homocysteine(aq) = S-methylpropiothetin(aq) + L-methionine(aq)
  Mudd S.H.; Klee W.A.; Ross P.D.; Biochemistry; 5 1653 (1966). Method: calorimetry. Buffer: phosphate (0.034 mol dm-3).
  - ΔH -41.4 kJ/mol, T 297.15 K, pH 7.07
trimethylsulfonium(aq) + L-homocysteine(aq) = dimethylsulfide(aq) + L-methionine(aq)
  Mudd S.H.; Klee W.A.; Ross P.D.; Biochemistry; 5 1653 (1966). Method: calorimetry. Buffer: phosphate (0.034 mol dm-3).
  - ΔH -33.4 kJ/mol, T 297.15 K, pH 7.07

Thermodynamics of the reactions of thetin-homocysteine S-methyltransferase (EC 2.1.1.3), NIST TECRDB.